Agents that affect the Hippo pathway (Nat Rev Cancer
YAP transcriptionally regulates COX-2 expression and GCCSysm-4 (G-4), a dual YAP/COX-2 inhibitor, overcomes drug resistance in colorectal cancer. Wei Li, et al. J Exp Clin Cancer Res. 2017;36:144. PMC5644195, F13

Agents that affect the Hippo pathway (Nat Rev Cancer. 2015;15(2):73-79.)

Text mining of the figure suggests these Homo sapiens genes: TRIO, PTEN, LATS1, LATS2, RHO, APC, SCRIB, MST1, AMOT, DICER1, DDX17
